Serine hydroxymethyltransferase (SHM2, UniProt P37291)

Organism: Saccharomyces cerevisiae S288C
EC: 2.1.2.1

Function:
Interconversion of serine and glycine.

Reactions catalysed:
L-Serine + Tetrahydrofolic acid => Water + Glycine + 5,10-Methylene-THF